Organism: Homo sapiens

Receptors in cell-cell communication lists:
- FZD8 (Frizzled-8): listed by Baccin 2019 (via LIANA), CellTalkDB, Cellinker (via LIANA), ConnectomeDB2025, EMBRACE (via LIANA), LIANA consensus, LRdb, NicheNet v2, OmniPath ligrecextra, Ramilowski 2015, connectomeDB2020, iTALK; secreted ligand; inferred from the human pair; literature supported; growth factor; PMID 18528331
- LRP6 (Low-density lipoprotein receptor-related protein 6): listed by Baccin 2019 (via LIANA), CellTalkDB, Cellinker (via LIANA), ConnectomeDB2025, EMBRACE (via LIANA), LIANA consensus, LRdb, NicheNet v2, OmniPath ligrecextra, Ramilowski 2015, connectomeDB2020, iTALK; secreted ligand; inferred from the human pair; literature supported; growth factor; PMID 18528331
- IGF1 (Insulin-like growth factor 1): listed by OmniPath ligrecextra; inhibition; PMID 10407151, 15642270, 7683646, 16924115, 9722589
- IGF2 (Insulin-like growth factor 2): listed by OmniPath ligrecextra; inhibition; PMID 10407151, 37398436, 9722589, 33961781, 16189514
- IGFL3 (Insulin growth factor-like family member 3): listed by OmniPath ligrecextra; inhibition
- WNT1 (Proto-oncogene Wnt-1): listed by OmniPath ligrecextra; inhibition
- WNT10A (Protein Wnt-10a): listed by OmniPath ligrecextra; inhibition
- WNT10B (Protein Wnt-10b): listed by OmniPath ligrecextra; inhibition
- WNT16 (Protein Wnt-16): listed by OmniPath ligrecextra; inhibition
- WNT2 (Protein Wnt-2): listed by OmniPath ligrecextra; inhibition
- WNT2B (Protein Wnt-2b): listed by OmniPath ligrecextra; inhibition
- WNT3 (Proto-oncogene Wnt-3): listed by OmniPath ligrecextra; inhibition
- WNT3A (Protein Wnt-3a): listed by OmniPath ligrecextra; inhibition
- WNT4 (Protein Wnt-4): listed by OmniPath ligrecextra; inhibition
- WNT6 (Protein Wnt-6): listed by OmniPath ligrecextra; inhibition
- WNT7A (Protein Wnt-7a): listed by OmniPath ligrecextra; inhibition
- WNT7B (Protein Wnt-7b): listed by OmniPath ligrecextra; inhibition
- WNT8A (Protein Wnt-8a): listed by OmniPath ligrecextra; inhibition
- WNT8B (Protein Wnt-8b): listed by OmniPath ligrecextra; inhibition
- WNT9A (Protein Wnt-9a): listed by OmniPath ligrecextra; inhibition
- WNT9B (Protein Wnt-9b): listed by OmniPath ligrecextra; inhibition

Ligand: IGFBP4
Protein name: Insulin-like growth factor-binding protein 4